Tetrangomycin <=> Tetrangulol + H2O
KEGG reaction R06650

[Equation]
Tetrangomycin <=> Tetrangulol + H2O

[Compounds]
  H2O (C00001, H2O)
  Tetrangomycin (C12396, C19H14O5)
  Tetrangulol (C12397, C19H12O4)

[Substrate-product pairs]
  Tetrangomycin / Tetrangulol (RC02683)

[Pathways]
  Biosynthesis of type II polyketide products (map01057)
  Biosynthesis of secondary metabolites (map01110)

[Comment]
  spontaneous dehydration and aromatization
